N-acetyl-alpha-D-galactosamine (Homo sapiens): relations recorded in HumanCyc
These relations were computed from reaction records, so a cited paper may support only one of the underlying steps.

N-acetyl-alpha-D-galactosamine is produced from N-acetyl-alpha-D-galactosaminyl-(1->3)-[alpha-L-fucosyl-(1->2)]-beta-D-galactose derivative.